Ortholog: uncharacterized protein
KEGG ortholog K07105

## Functional classification
  KEGG Orthology (KO) > Not Included in Pathway or Brite > Poorly characterized > Function unknown

## Genes in model organisms
  Bacillus subtilis subsp. subtilis 168: nadR

## Cross-references
  COG: COG1827
